MNXR123231: RXN0-5248.c

Reaction: NADH = 2 e(-) + NAD(+)
Not balanced or not checked.
Compounds:
- NADH (MNXM10; chebi:57945), C21H27N7O14P2, charge -2, SMILES NC(=O)C1=CN([C@@H]2O[C@H](COP(=O)([O-])OP(=O)([O-])OC[C@H]3O[C@@H](N4C=NC5=C4N=CN=C5N)[C@H](O)[C@@H]3O)[C@@H](O)[C@H]2O)C=CC1
- e(-) (MNXM861; chebi:10545)
- NAD(+) (MNXM8; chebi:57540), C21H26N7O14P2, charge -1, SMILES NC(=O)C1=CC=C[N+]([C@@H]2O[C@H](COP(=O)([O-])OP(=O)([O-])OC[C@H]3O[C@@H](N4C=NC5=C4N=CN=C5N)[C@H](O)[C@@H]3O)[C@@H](O)[C@H]2O)=C1

The same reaction in each source database:
- MetaCyc RXN0-5248: NAD+ + H+ + 2 E- => NADH
- ModelSEED rxn26155 (RXN0-5248.c): NAD + H+ + 2 e- = NADH
- ModelSEED rxn30973 (RXN-924-(NAD); reac_1132): 2 NAD + 2 H+ + 4 e- = 2 NADH
- ModelSEED rxn32334 (RXN0-5248; rxn1433_g): NAD + H+ + 2 e- = NADH
